A drug

Properties:
* Formula: C10H15N5
* Exact mass: 205.1327
* Mol weight: 205.26

Efficacy:
* Vasodilator, Phosphodiesterase inhibitor

Pathways of the targets:
* cGMP-PKG signaling pathway (hsa04022)
* cAMP signaling pathway (hsa04024)
* Platelet activation (hsa04611)

Class:
* Blood modifier agent
* DG01950  Antithrombotic agent
* DG01712  Antiplatelet agent
* DG01516  Thromboxane A2 synthase inhibitor

The drug described above: Trapidil (JP18/INN)
KEGG drug D01220
Also called: Rocornal (TN)

Classification:
* Anatomical Therapeutic Chemical (ATC) classification > C CARDIOVASCULAR SYSTEM > C01 CARDIAC THERAPY > C01D VASODILATORS USED IN CARDIAC DISEASES > C01DX Other vasodilators used in cardiac diseases > C01DX11 Trapidil
* Therapeutic category of drugs in Japan > 2  Agents affecting individual organs > 21  Cardiovascular agents > 217  Vasodilators > 2171  Coronary dilators
* Drug groups > Blood modifier agent > DG01950  Antithrombotic agent > DG01712  Antiplatelet agent > DG01516  Thromboxane A2 synthase inhibitor
* Target-based classification of drugs > Enzymes > Hydrolases (EC3) > Phosphodiesterases > PDE
* Target-based classification of drugs > Enzymes > Isomerases (EC5) > Thromboxane-A synthase > TBXAS1 (CYP5A1)
* Drugs listed in the Japanese Pharmacopoeia > Chemicals

Comment:
* Therapeutic category: 2171
* ATC code: C01DX11
* Product: D01220<JP>

Cross-references:
* CAS: 15421-84-8
* PubChem: 7848283
* ChEBI: 32254
* PDB-CCD: K1S[PDBj]
* LigandBox: D01220
* NIKKAJI: J3.445B
